Reaction: 3-vinylbacteriochlorophyllide-d 3(1)-hydro-lyase
KEGG reaction R11506

[Equation]
Bacteriochlorophyllide d <=> 3-Vinyl bacteriochlorophyllide d + H2O

[Compounds]
* H2O (C00001, H2O)
* Bacteriochlorophyllide d (C18160, C30H26MgN4O4(R1)(R2))
* 3-Vinyl bacteriochlorophyllide d (C21426, C30H24MgN4O3(R1)(R2))

[Substrate-product pairs]
* Bacteriochlorophyllide d / 3-Vinyl bacteriochlorophyllide d (RC02412)

[Enzymes]
* 3-vinyl bacteriochlorophyllide d 31-hydratase (EC 4.2.1.169)

[Cross-references]
* RHEA: 49191
